Ortholog: protein FAM83H
KEGG ortholog K23931
Symbol: FAM83H

Diseases
* Amelogenesis imperfecta (H00615)

Functional classification
* KEGG Orthology (KO) > Brite Hierarchies > Protein families: signaling and cellular processes > Cytoskeleton proteins
* Cytoskeleton proteins > Eukaryotic cytoskeleton proteins > Intermediate filaments > Intermediate filament-binding proteins

Genes in model organisms
* Homo sapiens (human): SACK1H
* Mus musculus (house mouse): Sack1h
* Rattus norvegicus (rat): Sack1h
* Danio rerio (zebrafish): sack1ha, sack1hb

References
* Urzua B et al. Novel missense mutation of the FAM83H gene causes retention of amelogenin and a mild clinical phenotype of hypocalcified enamel. Arch Oral Biol 60:1356-67 (2015) doi:10.1016/j.archoralbio.2015.06.016
